An assessment of potential nutritive and medicinal properties of Mucuna pruriens: a natural food legume
An assessment of potential nutritive and medicinal properties of Mucuna pruriens: a natural food legume. Ruhi Pathania, et al. 3 Biotech. 2020 Jun;10(6):261. PMC7239958, F3

Metabolic pathway of l-dopa agent against Parkinson’s disease. Degeneration of the substantia nigra occurs in patients with Parkinson's disease. l-Dopa is converted to dopamine with the help of enzyme DPOPA decarboxylase. This happens both in thecentral nervous system and within the peripheral circulation after levodopa has crossed the blood–brain barrier. Once converted to dopamine, it activates postsynaptic dopaminergic receptors and compensates for the decrease in endogenous dopamine. (MAO-B inhibitors decrease DA levels,which can ensure its rapid breakdown by the catalytic enzyme monoamine oxidase-B (MAO-B), whose level is increased within the Parkinson's disease. Selegiline is well tolerated used MAO-B inhibitor, which, when administered with l-DOPA, may sustain the response of l-DOPA. Dopamine agonists can increase DA levels within the brain and are most active during the early stages of Parkinson's disease. They will even be combined with l-DOPA in the late stages of Parkinson's disease to extend the lifetime of l-DOPA). l-DOPA L-3, 4-dihydroxyphenylalanine, DA dopamine, DA Agonist dopamine agonist, MAO-B monoamine oxidase B, COMT catechol-O-methyltransferase, Ach acetylcholine.
